CellML model, repository jonovik/cgptoolbox: The FitzHugh-Nagumo Simplified Cardiac Myocyte Model

Publication: PMID 8796189

This version of the model has been curated by Penny Noble using COR and is also known to read in to JSim and PCEnv. There is also a PCEnv session file associated with this model.
Often it is not necessary to model the ionic currents of a cell with the accuracy and complexity inherent in the biophysically based models. With a view to investigating phenomena on a larger spatial and temporal scale, several ionic current models have been developed that do not seek to model subcellular processes but only to provide an action potential at a minimal computational cost.
The FitzHugh-Nagumo model (1961) is based on the cubic excitation model (see The Polynomial Model, 1975), but it also includes a recovery variable so both depolarisation and repolarisation can be modelled. In 1994, Rogers and McCulloch modified the original model to generate a more realistic action potential. The velocity of the upstroke was increased and the large hyperpolarisation at the end of the recovery phase was removed. The model parameters were also updated. In 1996, this form of the already modified FitzHugh_Nagumo model was further updated by Aliev and Panfilov. They altered the equation which modelled the change of the recovery variable to provide a more realistic restitution period and to allow for reentrant phenomena.
The complete original paper references are cited below:
Impulses and physiological states in theoretical models of nerve membrane, FitzHugh, R.A., 1961, Biophys. J. , 1, 445-466.
An active pulse transmission line simulating nerve axon, Nagumo, J., Animoto, S., Yoshizawa, S., 1962, Proc. Inst. Radio Engineers, 50, 2061-2070.
A collocation-Galerkin finite element model of cardiac action potential propagation, Rogers, J.M., McCulloch, A.D., 1994a, IEEE Trans. Biomed. Eng. , 41, 743-757.
A simple two-variable model of cardiac excitation, Aliev, R.R. and Panfilov, A.V., 1996, Chaos, Solitons and Fractals , 7, 293-301. PubMed ID: 8796189
The raw CellML description of the simplified cardiac myocyte models can be downloaded in various formats as described in . For an example of a more complete documentation for an electrophysiological model, see The Hodgkin-Huxley Squid Axon Model, 1952.

Component Main
  values: v = 0, w = 0, alpha = -0.08, gamma = 3, epsilon = 0.005, stim_period = 80 millisecond, stim_duration = 0.5 millisecond, stim_amplitude = -80
  I = {stim_amplitude if t - floor(t / stim_period) * stim_period <= stim_duration; otherwise 0}
  d(v)/dt = 1 * (v * (v - alpha) * (1 - v) - w + I)
  d(w)/dt = 1 * epsilon * (v - gamma * w)